Reaction: 5-chloro-4-hydroxy-2-oxopentanoate (MNXM740520) = (3E)-5-chloro-2-oxopent-3-enoate (MNXM818375) + H2O (WATER)
Mass and charge balanced.

The same reaction in each source database:
- MetaCyc: 5-chloro-4-hydroxy-2-oxopentanoate <= (3E)-5-chloro-2-oxopent-3-enoate + H2O
- ModelSEED: 5-chloro-4-hydroxy-2-oxopentanoate = H2O + (3E)-5-chloro-2-oxopent-3-enoate

Names: 2-oxopent-4-enoate hydratase
EC numbers: 4.2.1.80 (2-oxopent-4-enoate hydratase)
Source identifiers: MetaCyc RXN-10381, ModelSEED rxn46158
MetaNetX MNXR116353
